One subsystem of iCHOv1, a genome-scale metabolic model of Cricetulus griseus: 105 reactions and 25 genes.

reaction | equation | compartment | EC | gene rule | PMID
Cholesterol 25-hydroxylase | Chsterol c + H+ + NADPH + O2 → H2O + NADP+ + 25-Hydroxycholesterol | endoplasmic reticulum | - | Ch25h | -
Oxysterol 7alpha-hydroxylase | H+ + NADPH + O2 + 25-Hydroxycholesterol → H2O + NADP+ + 7-alpha,25-Dihydroxycholesterol | endoplasmic reticulum | 1.14.13.100 | LOC100754734 and Por | -
Cholest-5-ene-3beta,7alpha-diol:NAD+ 3-oxidoreductase Bile acid biosynthesis EC:1.1.1.181 | NADP+ + 25-Hydroxycholesterol ⇌ H+ + NADPH + 7alpha-Hydroxycholest-4-en-3-one | endoplasmic reticulum | - | - | -
Sterol 12-alpha-hydroxylase | H+ + NADPH + O2 + 7alpha-Hydroxycholest-4-en-3-one → H2O + NADP+ + 7alpha,12alpha-Dihydroxycholest-4-en-3-one | endoplasmic reticulum | 1.14.13.95 | LOC100770995 | -
Active transport | ATP [endoplasmic reticulum] + H2O [endoplasmic reticulum] + 7alpha,12alpha-Dihydroxycholest-4-en-3-one [endoplasmic reticulum] → ADP [endoplasmic reticulum] + H+ [endoplasmic reticulum] + Phosphate [endoplasmic reticulum] + 7alpha,12alpha-Dihydroxycholest-4-en-3-one [cytosol] | several | - | - | -
Aldo-keto reductase family 1, member D1 (delta 4-3-ketosteroid-5-beta-reductase) | H+ + NADPH + 7alpha,12alpha-Dihydroxycholest-4-en-3-one → NADP+ + 7alpha,12alpha-Dihydroxy-5beta-cholestan-3-one | cytosol | 1.3.99.6 | Akr1d1 | -
Aldo-keto reductase family 1, member C4 (chlordecone reductase; 3-alpha hydroxysteroid dehydrogenase, type I; dihydrodiol dehydrogenase 4) | H+ + NADH + 7alpha,12alpha-Dihydroxy-5beta-cholestan-3-one → NAD+ + 3alpha,7alpha,12alpha-Trihydroxy-5beta-cholestane | cytosol | 1.1.1.50 | LOC100770100 | -
RE1806 | H+ + NADPH + O2 + 3alpha,7alpha,12alpha-Trihydroxy-5beta-cholestane → 5beta-cholestane-3alpha,7alpha,12alpha,25-tetrol + H2O + NADP+ | cytosol | - | - | -
RE1809 | 5beta-cholestane-3alpha,7alpha,12alpha,25-tetrol + H+ + NADPH + O2 → 5beta-cholestane-3alpha,7alpha,12alpha,23,25-pentol + H2O + NADP+ | cytosol | - | - | -
RE1811 | 5beta-cholestane-3alpha,7alpha,12alpha,25-tetrol + H+ + NADPH + O2 → 5beta-cholestane-3alpha,7alpha,12alpha,24R,25-pentol + H2O + NADP+ | cytosol | - | - | -
RE1812 | 5beta-cholestane-3alpha,7alpha,12alpha,25-tetrol + H+ + NADPH + O2 → 5beta-cholestane-3alpha,7alpha,12alpha,25,27-pentol + H2O + NADP+ | cytosol | - | - | -
3alpha,7alpha,12alpha-Trihydroxy-5beta-cholestane:NADP+ oxidoreductase (B-specific); 3alpha,7alpha,12alpha-Trihydroxy-5beta-cholestane:NADP+ oxidoreductase Bile acid biosynthesis EC:1.1.1.50 | NADP+ + 3alpha,7alpha,12alpha-Trihydroxy-5beta-cholestane ⇌ H+ + NADPH + 7alpha,12alpha-Dihydroxy-5beta-cholestan-3-one | cytosol | - | - | -
Sterol 12-alpha-hydroxylase (nadh) | H+ + NADH + O2 + 7alpha-Hydroxycholest-4-en-3-one → H2O + NAD+ + 7alpha,12alpha-Dihydroxycholest-4-en-3-one | endoplasmic reticulum | - | LOC100770995 | -
RE2814 | NAD+ + 27-Hydroxycholesterol ⇌ H+ + NADH + 7alpha-Hydroxycholest-4-en-3-one | endoplasmic reticulum | - | - | -
5-beta-cholestane-3-alpha,7-alpha,12-alpha-triol 27-hydroxylase | H+ + NADPH + O2 + 3alpha,7alpha,12alpha-Trihydroxy-5beta-cholestane → H2O + NADP+ + 3alpha,7alpha,12alpha,26-Tetrahydroxy-5beta-cholestane | mitochondria | 1.14.13.15 | LOC100751584 and Fdx1 and Fdxr | -
5-beta-cholestane-3-alpha,7-alpha,12-alpha-triol 27-hydroxylase | NADP+ + 3alpha,7alpha,12alpha,26-Tetrahydroxy-5beta-cholestane → H+ + NADPH + 3alpha,7alpha,12alpha-Trihydroxy-5beta-cholestan-26-al | mitochondria | - | LOC100751584 and Fdx1 and Fdxr | -
5-beta-cholestane-3-alpha,7-alpha,12-alpha-triol 27-hydroxylase | H2O + NADP+ + 3alpha,7alpha,12alpha-Trihydroxy-5beta-cholestan-26-al ⇌ 2 H+ + NADPH + 3alpha,7alpha,12alpha-Trihydroxy-5beta-cholestanoate | mitochondria | - | LOC100751584 and Fdx1 and Fdxr | -
RE3251 | H+ + NADPH + O2 + 3alpha,7alpha,12alpha,26-Tetrahydroxy-5beta-cholestane → 5beta-cholestane-3alpha,7alpha,12alpha,27,27-pentaol + H2O + NADP+ | mitochondria | - | LOC100751584 and Fdx1 and Fdxr | -
5-beta-cytochrome P450, family 27, subfamily A, polypeptide 1 | H+ + NADPH + O2 + 3alpha,7alpha-Dihydroxy-5beta-cholestane → H2O + NADP+ + 3alpha,7alpha,26-Trihydroxy-5beta-cholestane | mitochondria | 1.14.13.15 | LOC100751584 and Fdx1 and Fdxr | -
5-beta-cytochrome P450, family 27, subfamily A, polypeptide 1 | H+ + NADPH + O2 + 3alpha,7alpha,26-Trihydroxy-5beta-cholestane → 2 H2O + NADP+ + 3alpha,7alpha-Dihydroxy-5beta-cholestan-26-al | mitochondria | - | LOC100751584 and Fdx1 and Fdxr | -
Cytochrome P450 27 | NADPH + O2 + 3alpha,7alpha-Dihydroxy-5beta-cholestan-26-al → 3alpha,7alpha-Dihydroxy-5beta-cholestanate + H2O + NADP+ | mitochondria | 1.14.13.15 | LOC100751584 and Fdx1 and Fdxr | -
RE1807 | H2O + NADP+ + 3alpha,7alpha-Dihydroxy-5beta-cholestan-26-al ⇌ 3alpha,7alpha-Dihydroxy-5beta-cholestanate + 2 H+ + NADPH | mitochondria | - | LOC100751584 and Fdx1 and Fdxr | -
Cytochrome P450 27 | Chsterol c + H+ + NADPH + O2 → H2O + NADP+ + 27-Hydroxycholesterol | mitochondria | 1.14.13.15 | LOC100751584 and Fdx1 and Fdxr | -
RE1827 | NADP+ + 27-Hydroxycholesterol ⇌ 3beta-hydroxy-5-cholestenal + H+ + NADPH | mitochondria | - | LOC100751584 and Fdx1 and Fdxr | -
RE1830 | 3beta-hydroxy-5-cholestenal + H2O + NADP+ ⇌ 3beta-hydroxy-5-cholestene-27-oate + 2 H+ + NADPH | mitochondria | - | LOC100751584 and Fdx1 and Fdxr | -
RE1828 | 3beta-hydroxy-5-cholestene-27-oate + H+ + NADPH + O2 → 3beta,7alpha-dihydroxy-5-cholestenoate + H2O + NADP+ | mitochondria | - | - | -
RE1829 | 3beta,7alpha-dihydroxy-5-cholestenoate + NADP+ ⇌ 7alpha-hydroxy-3-oxo-4-cholestenoic acid anion + H+ + NADPH | mitochondria | - | - | -
RE2814 | NAD+ + 27-Hydroxycholesterol ⇌ H+ + NADH + 7alpha-Hydroxycholest-4-en-3-one | mitochondria | - | - | -
Steroid Delta-Isomerase | 20alpha-hydroxy cholesterol + NAD+ ⇌ H+ + NADH + 7alpha-Hydroxycholest-4-en-3-one | mitochondria | - | 103163008 or LOC100770922 | -
3Alpha-Hydroxysteroid 3-Dehydrogenase (Si-Specific) | 2 NADP+ + 3alpha,7alpha-Dihydroxy-5beta-cholestane ⇌ 2 H+ + 2 NADPH + 7alpha-Hydroxycholest-4-en-3-one | mitochondria | - | - | -
Cytochrome P450, family 46, subfamily A, polypeptide 1 | Chsterol c + H+ + NADPH + O2 → H2O + NADP+ + 24-Hydroxycholesterol | endoplasmic reticulum | 1.14.13.98 | LOC100759356 and Por | -
Oxysterol 7-alpha-hydroxylase | H+ + NADPH + O2 + 24-Hydroxycholesterol → H2O + NADP+ + 7-alpha,24(S)-Dihydroxycholesterol | endoplasmic reticulum | 1.14.13.99 | LOC100759356 and Por | -
Cytochrome P450, family 7, subfamily A, polypeptide 1 | Chsterol c + H+ + NADPH + O2 → H2O + NADP+ + 7 alpha-Hydroxycholesterol | endoplasmic reticulum | 1.14.13.17 | Cyp7a1 | -
Hydroxy-delta-5-steroid dehydrogenase, 3 beta- and steroid delta-isomerase 7 | NAD+ + 7 alpha-Hydroxycholesterol → H+ + NADH + 7alpha-Hydroxycholest-4-en-3-one | endoplasmic reticulum | 1.1.1.181 | Hsd3b7 | -
Hydroxy-delta-5-steroid dehydrogenase, 3 beta- and steroid delta-isomerase 7 | NADP+ + 7 alpha-Hydroxycholesterol → H+ + NADPH + 7alpha-Hydroxycholest-4-en-3-one | endoplasmic reticulum | 1.1.1.181 | Hsd3b7 | -
Oxysterol 7alpha-hydroxylase | H+ + NADPH + O2 + 27-Hydroxycholesterol → H2O + NADP+ + 7-alpha,27-Dihydroxycholesterol | endoplasmic reticulum | 1.14.13.17 | LOC100754734 and Por | -
RE1796 | NAD+ + 7 alpha-Hydroxycholesterol ⇌ H+ + NADH + 7alpha-Hydroxycholest-4-en-3-one | cytosol | 1.1.1.181 | - | -
Aldo-keto reductase family 1, member D1 (delta 4-3-ketosteroid-5-beta-reductase) | H+ + NADPH + 7alpha-Hydroxycholest-4-en-3-one → NADP+ + 7alpha-Hydroxy-5beta-cholestan-3-one | cytosol | 1.3.99.6 | Akr1d1 | -
Aldo-keto reductase family 1, member C4 (chlordecone reductase; 3-alpha hydroxysteroid dehydrogenase, type I; dihydrodiol dehydrogenase 4) | H+ + NADH + 7alpha-Hydroxy-5beta-cholestan-3-one → NAD+ + 3alpha,7alpha-Dihydroxy-5beta-cholestane | cytosol | 1.1.1.50 | LOC100770100 | -
RE1826 | H+ + NADPH + O2 + 3alpha,7alpha-Dihydroxy-5beta-cholestane → 5beta-cholestane-3alpha,7alpha,27-triol + H2O + NADP+ | cytosol | - | - | -
RE1804 | 5beta-cholestane-3alpha,7alpha,27-triol + NAD+ ⇌ H+ + NADH + 3alpha,7alpha-Dihydroxy-5beta-cholestan-26-al | cytosol | - | - | -
RE1807 | H2O + NADP+ + 3alpha,7alpha-Dihydroxy-5beta-cholestan-26-al ⇌ 3alpha,7alpha-Dihydroxy-5beta-cholestanate + 2 H+ + NADPH | cytosol | - | - | -
Alcohol dehydrogenase Bile acid biosynthesis EC:1.1.1.1 | NAD+ + 3alpha,7alpha,26-Trihydroxy-5beta-cholestane ⇌ H+ + NADH + 3alpha,7alpha-Dihydroxy-5beta-cholestan-26-al | cytosol | - | LOC100767061 | -
3alpha,7alpha-Dihydroxy-5beta-cholestane:NADP+ oxidoreductase (B-specific); 3alpha,7alpha-Dihydroxy-5beta-cholestane:NADP+ oxidoreductase Bile acid biosynthesis EC:1.1.1.50 | NADP+ + 3alpha,7alpha-Dihydroxy-5beta-cholestane ⇌ H+ + NADPH + 7alpha-Hydroxy-5beta-cholestan-3-one | cytosol | - | LOC100770100 | -
RE1803 | H+ + NADPH + O2 + 27-Hydroxycholesterol → H2O + NADP+ + 7-alpha,27-Dihydroxycholesterol | cytosol | 1.14.13.17 | - | -
RE2632 | H+ + 2 NADPH + 2 O2 + 7-alpha,27-Dihydroxycholesterol → 3beta,7alpha-dihydroxy-5-cholestenoate + 3 H2O + 2 NADP+ | cytosol | - | - | -
RE1829 | 3beta,7alpha-dihydroxy-5-cholestenoate + NADP+ ⇌ 7alpha-hydroxy-3-oxo-4-cholestenoic acid anion + H+ + NADPH | cytosol | - | - | -
RE1806 | H+ + NADPH + O2 + 3alpha,7alpha,12alpha-Trihydroxy-5beta-cholestane → 5beta-cholestane-3alpha,7alpha,12alpha,25-tetrol + H2O + NADP+ | endoplasmic reticulum | - | LOC100766524 and Por | -
RE1808 | 5beta-cholestane-3alpha,7alpha,12alpha,25-tetrol + H+ + NADPH + O2 → 5beta-cholestane-3alpha,7alpha,12alpha,24S,25-pentol + H2O + NADP+ | endoplasmic reticulum | - | - | -
RE2633 | 5beta-cholestane-3alpha,7alpha,12alpha,24S,25-pentol + NADP+ ⇌ 3alpha,7alpha,12alpha,25-tetrahydroxy-5beta-cholestane-24-one + H+ + NADPH | endoplasmic reticulum | - | LOC100766524 and Por | -
RE1809 | 5beta-cholestane-3alpha,7alpha,12alpha,25-tetrol + H+ + NADPH + O2 → 5beta-cholestane-3alpha,7alpha,12alpha,23,25-pentol + H2O + NADP+ | endoplasmic reticulum | - | LOC100766524 and Por | -
RE1811 | 5beta-cholestane-3alpha,7alpha,12alpha,25-tetrol + H+ + NADPH + O2 → 5beta-cholestane-3alpha,7alpha,12alpha,24R,25-pentol + H2O + NADP+ | endoplasmic reticulum | - | LOC100766524 and Por | -
RE1812 | 5beta-cholestane-3alpha,7alpha,12alpha,25-tetrol + H+ + NADPH + O2 → 5beta-cholestane-3alpha,7alpha,12alpha,25,27-pentol + H2O + NADP+ | endoplasmic reticulum | - | LOC100766524 and Por | -
RE1827 | NADP+ + 27-Hydroxycholesterol ⇌ 3beta-hydroxy-5-cholestenal + H+ + NADPH | cytosol | - | - | -
RE1830 | 3beta-hydroxy-5-cholestenal + H2O + NADP+ ⇌ 3beta-hydroxy-5-cholestene-27-oate + 2 H+ + NADPH | cytosol | - | - | -
RE1828 | 3beta-hydroxy-5-cholestene-27-oate + H+ + NADPH + O2 → 3beta,7alpha-dihydroxy-5-cholestenoate + H2O + NADP+ | cytosol | - | - | -
Palmitoyl Coenzyme A Hydrolase | Choloyl-CoA(4-) + H2O → Cholate c + CoA + H+ | cytosol | - | - | -
RE2112 | Cholate c + H2O + NADP+ → Deoxycholate + H+ + NADPH + O2 | cytosol | - | - | -
Cholate- Coenzyme A Ligase | ATP + CoA + Deoxycholate ⇌ Deoxycholoyl-CoA + AMP + Diphosphate | cytosol | - | - | -
Bile Acid-CoA:Amino Acid N-Acyltransferase | Deoxycholoyl-CoA + Taurine ⇌ CoA + H+ + Taurodeoxycholate | cytosol | - | Baat | -
Palmitoyl Coenzyme A Hydrolase | Choloyl-CoA(4-) + H2O ⇌ Cholate c + CoA + H+ | mitochondria | - | LOC100772859 | -
RE1835 | Chenodeoxycholoyl coenzyme a + H2O ⇌ Chenodeoxycholate + CoA + H+ | mitochondria | 3.1.2.27 | LOC100772859 | -
Propionyl Coenzyme A C2-Trimethyltridecanoyltransferase | CoA + 3alpha,7alpha-Dihydroxy-5beta-cholestanoyl-CoA + O2 ⇌ Chenodeoxycholoyl coenzyme a + H2O + Propanoyl-CoA | cytosol | - | - | -
Palmitoyl Coenzyme A Hydrolase | Chenodeoxycholoyl coenzyme a + H2O → Chenodeoxycholate + CoA + H+ | cytosol | 3.1.2.27 | - | -
Chenodeoxycholate:CoA ligase (AMP-forming) Bile acid biosynthesis EC:6.2.1.7 | Chenodeoxycholate + ATP + CoA → AMP + Chenodeoxycholoyl coenzyme a + Diphosphate | cytosol | 6.2.1.3, 6.2.1.7 | - | -
Bile Acid-CoA:Amino Acid N-Acyltransferase | Chenodeoxycholoyl coenzyme a + Taurine ⇌ CoA + Taurochenodeoxycholate | cytosol | 2.3.1.65 | Baat | -
Glycine N-choloyltransferase EC:2.3.1.65 | Chenodeoxycholoyl coenzyme a + Glycine ⇌ CoA + Chenodeoxyglycocholate | cytosol | - | - | -
RE1846 | Deoxycholoyl-CoA + Taurine ⇌ CoA + H+ + Taurodeoxycholate | peroxisome/glyoxysome | - | Baat | -
RE2625 | NAD+ + 3alpha,7alpha,12alpha,26-Tetrahydroxy-5beta-cholestane ⇌ 3alpha,7alpha,12alpha-trihydroxy-5beta-cholestan-27-al + H+ + NADH | cytosol | - | - | -
RE2626 | 3alpha,7alpha,12alpha-trihydroxy-5beta-cholestan-27-al + H2O + NADP+ ⇌ 2 H+ + NADPH + 3alpha,7alpha,12alpha-Trihydroxy-5beta-cholestanoate | cytosol | - | - | -
RE3252 | 5beta-cholestane-3alpha,7alpha,12alpha,27,27-pentaol ⇌ 3alpha,7alpha,12alpha-trihydroxy-5beta-cholestan-27-al + H2O | cytosol | - | - | -
RE2632 | H+ + 2 NADPH + 2 O2 + 7-alpha,27-Dihydroxycholesterol → 3beta,7alpha-dihydroxy-5-cholestenoate + 3 H2O + 2 NADP+ | mitochondria | - | LOC100751584 and Fdx1 and Fdxr | -
RE2633 | 5beta-cholestane-3alpha,7alpha,12alpha,24S,25-pentol + NADP+ ⇌ 3alpha,7alpha,12alpha,25-tetrahydroxy-5beta-cholestane-24-one + H+ + NADPH | cytosol | - | - | -
RE2636 | Lithocholate + H+ + NADPH + O2 → Deoxycholate + H2O + NADP+ | cytosol | - | - | -
RE2636 | Lithocholate + H+ + NADPH + O2 → Deoxycholate + H2O + NADP+ | endoplasmic reticulum | - | LOC100770995 and Por | -
Cholate- Coenzyme A Ligase | ATP + CoA + Deoxycholate ⇌ Deoxycholoyl-CoA + AMP + Diphosphate | endoplasmic reticulum | - | - | -
Palmitoyl Coenzyme A Hydrolase | H2O + Propanoyl-CoA → CoA + H+ + Propionate (n-C3:0) | mitochondria | - | - | -
RE3251 | H+ + NADPH + O2 + 3alpha,7alpha,12alpha,26-Tetrahydroxy-5beta-cholestane → 5beta-cholestane-3alpha,7alpha,12alpha,27,27-pentaol + H2O + NADP+ | cytosol | - | - | -
Very-long-chain-fatty-acid-CoA ligase | ATP + CoA + 3alpha,7alpha-Dihydroxy-5beta-cholestanate → AMP + 3alpha,7alpha-Dihydroxy-5beta-cholestanoyl-CoA + Diphosphate | peroxisome/glyoxysome | 6.2.1.7 | Slc27a2 | -
Alpha-methylacyl-CoA racemase (reductase) | 3alpha,7alpha-Dihydroxy-5beta-cholestanoyl-CoA + 0.5 O2 → 3alpha,7alpha-Dihydroxy-5beta-cholest-24-enoyl-CoA + H2O | peroxisome/glyoxysome | - | Acox2 | -
Acyl-Coenzyme A oxidase 2, branched chain | 3alpha,7alpha-Dihydroxy-5beta-cholest-24-enoyl-CoA + FADH2 + 0.5 O2 → FAD + 3alpha,7alpha,24-Trihydroxy-5beta-cholestanoyl-CoA | peroxisome/glyoxysome | - | Acox2 | -
Hydroxysteroid (17-beta) dehydrogenase 4 | 3alpha,7alpha-Dihydroxy-5beta-cholest-24-enoyl-CoA + H2O + NADP+ → 3alpha,7alpha,12alpha,26-Tetrahydroxy-5beta-cholestane + H+ + NADPH | peroxisome/glyoxysome | - | Hsd17b4 | -
Peroxisomal thiolase 2 | CoA + 3alpha,7alpha,12alpha,26-Tetrahydroxy-5beta-cholestane → Chenodeoxycholoyl coenzyme a + Propanoyl-CoA | peroxisome/glyoxysome | - | Scp2 | -
Bile acid Coenzyme A: amino acid N-acyltransferase | Chenodeoxycholoyl coenzyme a + Glycine → CoA + Chenodeoxyglycocholate | peroxisome/glyoxysome | - | Baat | -
Bile acid Coenzyme A: amino acid N-acyltransferase | Chenodeoxycholoyl coenzyme a + Taurine ⇌ CoA + Taurochenodeoxycholate | peroxisome/glyoxysome | 2.3.1.65 | Baat | -
RE1835 | Chenodeoxycholoyl coenzyme a + H2O ⇌ Chenodeoxycholate + CoA + H+ | peroxisome/glyoxysome | 3.1.2.27 | LOC100761464 or LOC100773433 | -
RE2649 | H2O + Propanoyl-CoA ⇌ CoA + H+ + Propionate (n-C3:0) | peroxisome/glyoxysome | - | LOC100761464 or LOC100773433 | -
Very-long-chain-fatty-acid-CoA ligase | ATP + CoA + 3alpha,7alpha-Dihydroxy-5beta-cholestanate → AMP + 3alpha,7alpha-Dihydroxy-5beta-cholestanoyl-CoA + Diphosphate | endoplasmic reticulum | 6.2.1.7 | Slc27a2 | -
Very-long-chain-fatty-acid-CoA ligase | ATP + CoA + 3alpha,7alpha,12alpha-Trihydroxy-5beta-cholestanoate → AMP + 3alpha,7alpha,12alpha-Trihydroxy-5beta-cholestanoyl-CoA + Diphosphate | peroxisome/glyoxysome | 6.2.1.7 | Slc27a2 | -
Alpha-methylacyl-CoA racemase | 3alpha,7alpha,12alpha-Trihydroxy-5beta-cholestanoyl-CoA → 3alpha,7alpha,12alpha-Trihydroxy-5beta-cholestanoyl-CoA(S) | peroxisome/glyoxysome | - | LOC100758278 | -
Acyl-Coenzyme A oxidase 2, branched chain | 3alpha,7alpha,12alpha-Trihydroxy-5beta-cholestanoyl-CoA(S) + FADH2 + O2 → 3alpha,7alpha,12alpha-Trihydroxy-5beta-cholest-24-enoyl-CoA + FAD + 2 H2O | peroxisome/glyoxysome | - | Acox2 | -
Hydroxysteroid (17-beta) dehydrogenase 4 | 3alpha,7alpha,12alpha-Trihydroxy-5beta-cholest-24-enoyl-CoA + H2O + NADP+ → 3alpha,7alpha,12alpha-Trihydroxy-5beta-24-oxocholestanoyl-CoA + H+ + NADPH | peroxisome/glyoxysome | - | Hsd17b4 | -
Peroxisomal thiolase 2 | 3alpha,7alpha,12alpha-Trihydroxy-5beta-24-oxocholestanoyl-CoA + CoA → Choloyl-CoA(4-) + Propanoyl-CoA | peroxisome/glyoxysome | 2.3.1.176 | Scp2 | -
Bile acid Coenzyme A: amino acid N-acyltransferase | Choloyl-CoA(4-) + Glycine → CoA + Glycocholate | peroxisome/glyoxysome | 2.3.1.65 | Baat | -
Bile acid Coenzyme A: amino acid N-acyltransferase | Choloyl-CoA(4-) + Taurine → CoA + Taurocholic acid | peroxisome/glyoxysome | 2.3.1.65 | Baat | -
Palmitoyl Coenzyme A Hydrolase | Choloyl-CoA(4-) + H2O ⇌ Cholate c + CoA + H+ | peroxisome/glyoxysome | - | LOC100761464 or LOC100773433 | -
(24R,25R)-3alpha,7alpha,12alpha,24-tetrahydroxy-5beta-cholestanoyl- CoA hydro-lyase Bile acid biosynthesis EC:4.2.1.107 | 3alpha,7alpha,12alpha-Trihydroxy-5beta-cholest-24-enoyl-CoA + H2O → 3alpha,7alpha,12alpha,24-Tetrahydroxy-5beta-cholestanoyl-CoA | peroxisome/glyoxysome | - | - | -
Hydroxysteroid (17-beta) dehydrogenase 4 Bile acid biosynthesis EC:1.1.1.35 | 3alpha,7alpha,12alpha,24-Tetrahydroxy-5beta-cholestanoyl-CoA + NAD+ → 3alpha,7alpha,12alpha-Trihydroxy-5beta-24-oxocholestanoyl-CoA + H+ + NADH | peroxisome/glyoxysome | - | Hsd17b4 | -
Acyl-Coenzyme A dehydrogenase family, member 9 Bile acid biosynthesis EC:1.3.3.6 | 3alpha,7alpha,12alpha-Trihydroxy-5beta-cholestanoyl-CoA + O2 → 3alpha,7alpha,12alpha-Trihydroxy-5beta-cholest-24-enoyl-CoA + Hydrogen peroxide | peroxisome/glyoxysome | - | - | -
Very-long-chain-fatty-acid-CoA ligase | ATP + CoA + 3alpha,7alpha,12alpha-Trihydroxy-5beta-cholestanoate → AMP + 3alpha,7alpha,12alpha-Trihydroxy-5beta-cholestanoyl-CoA + Diphosphate | endoplasmic reticulum | 6.2.1.7 | Slc27a2 | -
GMP synthase | ATP + Ammonium + Xanthosine 5'-phosphate → AMP + GMP + 2 H+ + Diphosphate | cytosol | 6.3.5.2 | - | -
Cholate:CoA ligase (AMP-forming) Bile acid biosynthesis EC:6.2.1.7 | ATP + Cholate c + CoA → AMP + Choloyl-CoA(4-) + Diphosphate | endoplasmic reticulum | - | - | -
Choloyl-CoA:glycine N-choloyltransferase Bile acid biosynthesis / Taurine and hypotaurine metabolism EC:2.3.1.65 | Choloyl-CoA(4-) + Glycine ⇌ CoA + Glycocholate | cytosol | 2.3.1.65 | - | -
Choloyl-CoA:glycine N-choloyltransferase Bile acid biosynthesis / Taurine and hypotaurine metabolism EC:2.3.1.65 | Choloyl-CoA(4-) + Taurine ⇌ CoA + Taurocholic acid | cytosol | 2.3.1.65 | - | -
Chenodeoxycholate:CoA ligase (AMP-forming) Bile acid biosynthesis EC:6.2.1.7 | Chenodeoxycholate + ATP + CoA → AMP + Chenodeoxycholoyl coenzyme a + Diphosphate | endoplasmic reticulum | 6.2.1.3, 6.2.1.7 | - | -

Genes: Acox2, LOC100758278, LOC100770100, Akr1d1, Baat, Ch25h, Hsd3b7, Hsd17b4, LOC100751584, Fdx1, Fdxr, LOC100759356, Por, Cyp7a1, LOC100754734, LOC100770995, 103163008, LOC100770922, LOC100766524, LOC100772859, LOC100761464, LOC100773433, Scp2, Slc27a2, LOC100767061

Subsystem: BILE ACID SYNTHESIS